fgf10a (ZFIN:ZDB-GENE-030715-1)
GO-CAM causal activity model. Organism: Danio rerio.

Annotated activities:
- fgf10a acts causally upstream of or within posterior lateral line neuromast primordium migration [PMID 18599504]
- fgf10a acts causally upstream of or within posterior lateral line neuromast development [PMID 23637337]
- fgf10a acts causally upstream of or within roof of mouth development [PMID 22016187]
- fgf10a acts causally upstream of or within regulation of hematopoietic stem cell differentiation [PMID 25429520]
- fgf10a acts causally upstream of or within embryonic pectoral fin morphogenesis [PMID 12399308]
- fgf10a acts causally upstream of or within swim bladder development [PMID 21925490]
- fgf10a acts causally upstream of or within liver development [PMID 22313811]